fatty acids biosynthesis (yeast)
GO-CAM causal activity model. Organism: Saccharomyces cerevisiae S288C.

Activities:
1. fatty-acyl-CoA synthase activity, enabled by CPX-1162 (made of FAS1, FAS2) [automatically integrated combinatorial, direct assay: GO_REF:0000123, PMID 65153]
   hydron + acetyl-CoA(4-) + malonyl-CoA(5-) + NADPH(4-) => carbon dioxide + long-chain fatty acyl-CoA + coenzyme A(4-) + NADP(3-) [GO_REF:0000123]
   occurs in: cytosol [GO_REF:0000123]
   part of: fatty acid biosynthetic process [GO_REF:0000123]

Gene products: CPX-1162, FAS1, FAS2